EC 4.2.3.92: (+)-gamma-cadinene synthase (BRENDA)
Reaction: (2E,6E)-farnesyl diphosphate = (+)-gamma-cadinene + diphosphate
Class: Lyases > Carbon-oxygen lyases > Acting on phosphates
Synonyms: CDS, TPS

Portnoy, V.; Benyamini, Y.; Bar, E.; Harel-Beja, R.; Gepstein, S.; Giovannoni, J.J.; Schaffer, A.A.; Burger, J.; Tadmor, Y.; Lewinsohn, E.; Katzir, N. The molecular and biochemical basis for varietal variation in sesquiterpene content in melon (Cucumis melo L.) rinds (2008), Plant Mol. Biol., 66, 647-661.
Organisms: Cucumis melo
Protein: cultivar Noy Yizre'el
Substrates and products: (2E,6E)-farnesyl diphosphate -> gamma-cadinene + delta-cadinene + diphosphate (the recombinant enzyme catalyzes the formation of three sesquiterpenes from farnesyl diphosphate: delta-cadinene, gamma-cadinene and lower levels of alpha-copaene; product: gamma-cadinene and delta-cadinene are the main products post harvest and in mature fruit stage, respectively (about 60% yield each))
Source tissue: fruit; rind
Cloning: expressed in Escherichia coli BL21(DE3) cells
Names used: TPS

Iijima, Y.; Davidovich-Rikanati, R.; Fridman, E.; Gang, D.; Bar, E.; Lewinsohn, E.; Pichersky, E. The biochemical and molecular basis for the divergent patterns in the biosynthesis of terpenes and phenylpropenes in the peltate glands of three cultivars of basil (2004), Plant Physiol., 136, 3724-3736.
Organisms: no activity in Ocimum basilicum, Ocimum basilicum
Protein: sweet basil, cultivar SW [Ocimum basilicum]
Substrates and products: (2E,6E)-farnesyl diphosphate -> (+)-gamma-cadinene + diphosphate [Ocimum basilicum]
Source tissue: peltate gland [Ocimum basilicum]
Cloning: expressed in Escherichia coli [Ocimum basilicum]
Names used: CDS [Ocimum basilicum]